Organism: Homo sapiens
Source: CPAD, regulator type

Members (856):
- ACKR3, ADAM10, ADAM17, ADAMTS6, ADAMTS9, ADGRE5, ADGRF5, AGER, AGO2, AIM2, AKR1B10, ALDH1A3, ALK, ALOX12, ANGPT2, ANGPTL2, ANGPTL3, ANO1, ANXA1, ANXA2, APBB1, APC, AQP3, AQP5, ARF1, ARF6, ARHGDIA, ARHGEF39, ARL6IP5, ARMCX1, ARMCX3, ARRB1, ARRDC3, ASIC1, ASIC3, ATAD2, ATF3, ATP6V1C1, AURKA, AURKB, AXIN1, AXL, BAD, BAIAP2L1, BANP, BAP1, BAX, BCAR1, BCAT1, BCKDK
- BCL10, BCL2, BDKRB1, BDKRB2, BDNF, BEX2, BHLHE41, BIRC3, BIRC7, BLID, BMAL1, BMI1, BMP2, BMP4, BMP6, BNIP3, BRAF, BRD4, BSG, BTG2, BZW2, C1GALT1, C2orf68, CA12, CAB39, CADM1, CALB2, CAMP, CAPN2, CARD10, CASC2, CASP9, CASS4, CAV1, CBX7, CBX8, CCDC134, CCL18, CCL19, CCL20, CCL21, CCL5, CCN1, CCN2, CCN5, CCNY, CCR10, CCR4, CCR6, CCR7
- CD151, CD24, CD274, CD38, CD40, CD74, CDC42, CDC6, CDH13, CDH17, CDK1, CDK14, CDK2, CDK2AP1, CDK5, CDK5R1, CDK8, CDKN1A, CDKN1B, CDKN2A, CDKN2B, CDX2, CEACAM6, CEBPA, CEBPB, CEMIP, CENPH, CEP55, CFLAR, CHKA, CHSY1, CIAPIN1, CISD2, CKAP2, CLCN3, CLIC1, CLU, CMTM3, CNDP2, CNOT1, CNOT9, COL11A1, COPS5, CSNK1A1, CTCFL, CUEDC2, CUL4A, CUL4B, CX3CL1, CXCL1
- CXCL10, CXCL12, CXCL5, CXCL8, CXCR3, CXCR4, CXCR6, CYFIP2, CYLD, DACT1, DACT2, DDAH1, DDIAS, DDT, DDX10, DDX20, DDX3X, DDX5, DEF6, DEK, DEPTOR, DGKA, DIRAS3, DIXDC1, DKK1, DKK3, DKK4, DLC1, DLG5, DLL4, DNAJB6, DNMT1, DNMT3A, EAF2, EBI3, EEF2K, EFEMP1, EFEMP2, EGF, EGFL7, EGFR, EGR1, EIF3C, EIF3D, ELL3, EMILIN2, EMP3, ENO1, EPB41L1, EPCAM
- EPHA1, EPHA2, EPHA3, EPHA4, ERBB2, ERBB3, ERG, ERRFI1, ESR2, ETV4, EZH2, EZR, F2RL1, FADD, FAM168A, FAM83D, FAM9C, FASN, FBP1, FBXL20, FBXW7, FERMT2, FGF16, FGF2, FGF7, FGFR1, FHIT, FILIP1L, FKBP5, FLI1, FLNA, FLT1, FMR1, FOSL1, FOXA1, FOXH1, FOXM1, FOXO1, FOXP3, FRAT1, FZD1, FZD10, FZD2, FZD6, FZD7, G3BP1, G6PD, GAB1, GAB2, GABARAPL1
- GAS1, GAS6, GATA2, GDF15, GDF2, GDF9, GJA1, GKN1, GKN2, GLI1, GOLPH3, GPBAR1, GPC3, GPER1, GPNMB, GPR68, GPR87, GPSM2, GRIA2, GRN, GSK3B, GSTA4, HAVCR1, HDAC1, HELQ, HEPACAM, HES1, HEYL, HGF, HIC1, HIF1A, HK2, HLA-G, HMGA1, HMGA2, HMGB1, HMGB3, HMGN5, HMOX1, HNF1B, HNF4A, HNRNPA2B1, HOXA10, HOXA13, HOXB5, HOXB7, HOXB9, HOXC9, HPCAL1, HRH4
- HSP90AA1, HSP90B1, HSPA4, HSPA5, HSPB1, HSPB6, HSPB8, HTATIP2, HTRA1, ID1, ID2, IDH1, IER2, IFNA13, IFNAR1, IFNB1, IFNL2, IGF1, IGFBP2, IGFBP3, IKBKE, IKZF1, IL13, IL13RA2, IL17A, IL17B, IL17RB, IL18, IL1B, IL22, IL25, IL27, IL32, IL33, IL37, IL4, IL5, IL6, IL7, IL7R, ILK, IMP3, ING1, ING5, INPP4B, INPPL1, IQGAP1, IRF4, IRX2, ITCH
- ITGAV, ITGB1, ITGB4, ITGBL1, IVNS1ABP, JARID2, JUN, KCNH1, KCNH2, KCTD12, KCTD20, KDM1A, KDM4B, KDR, KIF14, KIF15, KIF26B, KIF2A, KISS1, KITLG, KLB, KLF10, KLF4, KLF5, KLF6, KLK4, KLK5, KPNA2, KPNB1, KRAS, KRT19, KRT8, LAMTOR5, LASP1, LCN2, LDHA, LEP, LEPR, LGALS1, LGALS3, LGALS3BP, LGI1, LGR4, LGR5, LHX6, LIF, LIFR, LILRB2, LINC00052, LMNA
- LMO2, LOXL1, LOXL2, LOXL4, LRG1, LRIG1, LRPPRC, LRRC3B, LRRC4, LTF, LUM, LZTS1, MACC1, MAFIP, MAGI1, MAL, MALT1, MAP3K14, MAPK7, MAPK8, MAPRE1, MCAM, MCC, MCM7, MCRS1, MDK, MECP2, MED19, MEF2D, MELK, MEN1, MET, MFHAS1, MIF, MMD, MMP2, MMP7, MSI2, MSLN, MST1, MST1R, MSX1, MT1G, MT1H, MT1X, MT2A, MTA1, MTA3, MTDH, MTOR
- MUC1, MUC13, MUC20, MUC4, MUS81, MYB, MYC, MYCN, MYH9, MYLK, NAA40, NAIF1, NAMPT, NANOG, NANOGP8, NASP, NAV2, NDN, NDRG2, NEBL, NEFH, NELL1, NES, NFATC1, NFKB1, NGB, NGF, NGFR, NHERF1, NKX2-8, NLRC5, NMI, NMU, NNMT, NOB1, NODAL, NOP14, NOS1AP, NOTCH1, NOTCH3, NOTCH4, NOX1, NPRL2, NPY1R, NR1H4, NR3C1, NR4A3, NRBP1, NRIP2, NRP1
- NRSN2, NTN1, NTS, OGFR, OIP5, OLIG2, OLR1, OPN3, ORAI1, ORAI3, OTX1, P2RX7, P2RY2, PAK4, PANX1, PARD3B, PARK7, PAWR, PAX3, PBX3, PBXIP1, PCDH10, PCDH17, PCDH20, PCGF2, PCSK6, PDCD4, PDCD5, PDE5A, PDGFD, PDPK1, PDPN, PEBP1, PER2, PFN1, PHACTR4, PHB1, PHF21B, PHLDA2, PIK3C2B, PIK3R1, PIK3R3, PIM1, PIM3, PIN1, PINX1, PIWIL2, PKM, PLA2G1B, PLA2G4C
- PLAAT3, PLCE1, PLK1, PLXNA1, PLXNB1, PML, PNN, POFUT1, PORCN, POSTN, POU2F1, POU5F1, PPARG, PPARGC1A, PPM1A, PPME1, PPP1R13L, PPP2R2C, PRC1, PRDM1, PRDX1, PRDX3, PREX2, PRKAB1, PRKAR1A, PRKCA, PRKCD, PRKCE, PRKD1, PRKD2, PRKDC, PRKG1, PRL, PRNP, PROM1, PRPF19, PRRT2, PRRX1, PRSS8, PSIP1, PSMA7, PSPN, PTAFR, PTCH1, PTEN, PTGS2, PTK2, PTK2B, PTP4A1, PTP4A3
- PTPN11, PTPN12, PTPRK, PTRH2, PTTG1, PYGO2, RAB10, RAB14, RAB17, RAB23, RAB31, RAB5A, RABGEF1, RAC3, RACK1, RAD21, RALBP1, RAP1B, RAP2B, RAPGEF3, RARG, RASAL1, RASAL2, RASD1, RASGRP3, RASSF1, RASSF10, RASSF4, RBP2, RCAN1, RCN2, RDX, RECQL4, REG1A, REG4, RELA, RELB, RERG, REST, RETN, RGS17, RGS2, RHBDD1, RHEB, RHOA, RHOBTB2, RICTOR, RNF146, RNF181, RNF43
- RNF7, ROBO1, ROR1, ROS1, RPS15A, RPS3, RPS6KA2, RPS6KA6, RPS6KB2, RPSA, RRM2, RRM2B, RSPO2, RUNX3, S100A16, S100A4, S100A7, S100A9, SALL4, SASH1, SAV1, SBF2, SCAND3, SCARA5, SCGB3A1, SDC1, SDHB, SEMA3B, SEPTIN7, SERPINA5, SESN2, SET, SFRP1, SFRP2, SFRP5, SH3BP1, SH3GL1, SHARPIN, SHH, SIAH1, SIRT3, SIRT6, SIX1, SIX4, SKI, SLC12A4, SLC16A1, SLC25A5, SLC2A1, SLC34A2
- SLC39A4, SLC3A2, SLC7A11, SLC9A9, SLIT2, SMAD4, SMARCA5, SMARCE1, SMC4, SNAI1, SNAI2, SNCG, SND1, SOCS1, SOST, SOX1, SOX14, SOX17, SOX2, SOX4, SOX9, SP1, SPAG5, SPAG9, SPHK1, SPINK1, SPOCK1, SPON1, SPOP, SPP1, SPRY2, SQSTM1, SRPK1, SRPX2, SRXN1, ST3GAL6, ST6GAL1, STAT3, STAT5B, STC1, STK11, STK26, STOML2, STRAP, SULF1, SUSD6, SUZ12, SYNJ2BP, TAB3, TACSTD2
- TCEAL9, TET1, TFAP2A, TFPI, TFPI2, TGFA, TGFB1, TGM2, THUMPD1, THY1, TIFA, TIMP2, TLE4, TLN1, TLR2, TLR3, TLR4, TM4SF1, TMED10, TMEM8B, TMPRSS11E, TNC, TNF, TNFAIP1, TNFAIP8, TNFAIP8L2, TNFRSF12A, TNFRSF1B, TNFRSF8, TNFSF10, TNFSF11, TNFSF13, TP53, TP53BP1, TP53BP2, TP53I3, TP53INP1, TPD52, TPX2, TRABD2B, TRAF4, TREM2, TRIM13, TRIM14, TRIM16, TRIM24, TRIM29, TRIM59, TRPC5, TRPM7
- TRPM8, TSG101, TSPAN8, TSPAN9, TTBK2, TTR, TUFT1, TUG1, TUSC2, TUSC3, TWIST2, TXNDC5, UBD, UBE2C, UBE2T, UBE3C, UCHL1, UHRF1, UNC119, UPK1B, URGCP, USO1, USP21, USP22, USP39, USP7, VAV3, VCP, VEGFA, VGLL4, VHL, VWCE, WASL, WDFY2, WDR26, WIF1, WNT10A, WNT10B, WNT2, WNT5A, WNT7A, WRAP53, WT1, WWOX, XIAP, XRCC5, XRCC6, YAP1, YBX1, YEATS4
- YES1, ZBTB7A, ZFP82, ZFX, ZNF143, ZNF331

Category: protein